EC 2.8.2.40: omega-hydroxy-beta-dihydromenaquinone-9 sulfotransferase (BRENDA)
MetaCyc pathways: omega-sulfo-II-dihydromenaquinone-9 biosynthesis

Protein:
- Mycobacterium tuberculosis, Mycobacterium tuberculosis H37Rv [Mougous 2006]

Substrates and products:
- 3'-phosphoadenylyl sulfate + dihydromenaquinone-9 -> adenosine 3',5'-bisphosphate + S881; Mycobacterium tuberculosis, Mycobacterium tuberculosis H37Rv [Mougous 2006]

Function:
- physiological function (the sulphated compound S881 produced by the enzyme negatively regulates the virulence of Mycobacterium tuberculosis); Mycobacterium tuberculosis [Mougous 2006]

Names used:
- stf3; Mycobacterium tuberculosis [Mougous 2006]

References:
[Mougous 2006] Mougous, J.; Senaratne, R.; Petzold, C.; Jain, M.; Lee, D.; Schelle, M.; Leavell, M.; Cox, J.; Leary, J.; Riley, L.; Bertozzi, C. A sulfated metabolite produced by stf3 negatively regulates the virulence of Mycobacterium tuberculosis (2006), Proc. Natl. Acad. Sci. USA, 103, 4258-4263 .